RPP30 (ribonuclease P/MRP 30kDa subunit)
Signalling relations curated in SPIKE. Organism: Homo sapiens.

Interacts with: RPP14 (Y2H) [PMID 17145710]